Drug: Pipazethate (USAN)
KEGG drug D05484
Also called: Pipazetate (INN)

Properties
  Formula: C21H25N3O3S
  Exact mass: 399.1617
  Mol weight: 399.51

Efficacy
  Antitussive

Classification
  Anatomical Therapeutic Chemical (ATC) classification > R RESPIRATORY SYSTEM > R05 COUGH AND COLD PREPARATIONS > R05D COUGH SUPPRESSANTS, EXCL. COMBINATIONS WITH EXPECTORANTS > R05DB Other cough suppressants > R05DB11 Pipazetate

Comment
  ATC code: R05DB11

Cross-references
  CAS: 2167-85-3
  PubChem: 47207153
  LigandBox: D05484
  NIKKAJI: J7.345H
